# Saracatinib (USAN/INN)
KEGG drug D09664

[Properties]
  Formula: C27H32ClN5O5
  Exact mass: 541.2092
  Mol weight: 542.02

[Efficacy]
  Antineoplastic, Tyrosine kinase inhibitor

[Targets]
  ABL1
  SRC

[Pathways of the targets]
  ErbB signaling pathway (hsa04012)
  Chemokine signaling pathway (hsa04062)
  VEGF signaling pathway (hsa04370)

[Interactions]
  Drug interaction

[Class]
  Antineoplastic
  DG01918  Tyrosine kinase inhibitor

[Classification]
  Drug groups > Antineoplastic > DG01918  Tyrosine kinase inhibitor > DG01418  Saracatinib
  Target-based classification of drugs > Protein kinases > Non-receptor tyrosine kinases > SRC family > SRC
  Target-based classification of drugs > Protein kinases > Non-receptor tyrosine kinases > ABL family > ABL1

[Comment]
  Chemical structure group: DG01418

[Cross-references]
  CAS: 379231-04-6
  PubChem: 124490404
  PDB-CCD: H8H[PDBj]
  LigandBox: D09664
